EC 4.2.3.136: alpha-isocomene synthase

Reaction catalysed:
- (2E,6E)-farnesyl diphosphate = (-)-alpha-isocomene + diphosphate
Comments:
- Isolated from the roots of the plant Matricaria chamomilla var. recutita (chamomile).
- The enzyme also produced traces of five other sesquiterpenoids.
Class: Lyases (EC 4.-.-.-) > Carbon-oxygen lyases (EC 4.2.-.-) > Acting on phosphates (EC 4.2.3.-)
Rhea reactions: (2E,6E)-farnesyl diphosphate = (-)-alpha-isocomene + diphosphate (RHEA:34699)
Cofactors recorded on its proteins: Mg(2+) (1), Mn(2+) (1)
Pathways recorded on its proteins:
- Secondary metabolite biosynthesis; terpenoid biosynthesis (1)

Swiss-Prot proteins (1 in 1 organisms):
- Matricaria chamomilla var. recutita (German chamomile) (Chamomilla recutita): I6R4V5
